# hsa-miR-4491

Organism: Homo sapiens
Source: miRTarBase
Content: experimentally tested microRNA to target interactions; genes are those of the organism named

Repressed targets with strong evidence (1):
- TRIM7 (tripartite motif containing 7): Luciferase reporter assay, Western blotting, qRT-PCR; PMID 34149902

Weak evidence from HITS-CLIP, PMID 19536157 (1):
CDH7

Weak evidence from HITS-CLIP, PMID 23313552 (2):
PTPN14, XPO6

Weak evidence from HITS-CLIP, PMID 23824327 (3):
- ATMIN (ATM interactor)
- CCDC149 (coiled-coil domain containing 149)
- THBS2 (thrombospondin 2)

Weak evidence from PAR-CLIP, PMID 20371350 (7):
CCDC6 ENTPD1 FIGNL1 PCARE PEG10 PTAR1 SESN3

Weak evidence from PAR-CLIP, PMID 21572407 (12):
TXLNA CA8 TRPC3 UBXN2B KYAT3 OCLN RNF217 SRSF11 INCENP TMEM97 LAPTM4A PABIR2

Weak evidence from PAR-CLIP, PMID 22012620 (4):
- ITGB3BP (integrin subunit beta 3 binding protein)
- MYCN (MYCN proto-oncogene, bHLH transcription factor)
- SULT1B1 (sulfotransferase family 1B member 1)
- ZNF76 (zinc finger protein 76)

Weak evidence from PAR-CLIP, PMID 22100165 (1):
LRWD1

Weak evidence from PAR-CLIP, PMID 23446348 (15):
BCL2L13, COX20, CREBL2, DDI2, FAM241A, GTF2A1, HNRNPA0, PALM2AKAP2, RAB32, RAN, RBM22, SBNO1, SHISA9, UBE2D3, ZNF207

Weak evidence from PAR-CLIP, PMID 23592263 (16):
ARID5B ASAH2 BTG2 CRCP DNAJC10 GPR137C NUFIP2 POLQ POTED PRKAA1 SHOC2 SOD2 SRP9 STOML3 STYX ZNF101

Weak evidence from PAR-CLIP, PMID 24398324 (4):
OVOL1 HSPB8 SMCR8 DNAJB9

Weak evidence from PAR-CLIP, PMID 26701625 (6):
- CDK6 (cyclin dependent kinase 6)
- HDGF (heparin binding growth factor)
- LUZP1 (leucine zipper protein 1)
- RAB11FIP4 (RAB11 family interacting protein 4)
- SHANK3 (SH3 and multiple ankyrin repeat domains 3)
- SMTN (smoothelin)

Weak evidence from PAR-CLIP, PMID 27292025 (1):
NACC1
